E3 ubiquitin ligase: Asb9 (ankyrin repeat and SOCS box-containing 9)
Species: Mus musculus
Database: UbiBrowser, known E3 ligase substrates
Description: E3 family: SOCS_VHL_BC-box

Substrates (1):
- Ckb (creatine kinase, brain): PMID 22199232
